MNXR170895: reaction in the MetaNetX namespace

Reaction: a 2'-deoxyguanosine in DNA (MNXM1090305) + glyoxal (MNXM11726) = an N(2)-(1-hydroxy-2-oxoethyl)-2'-deoxyguanosine in DNA (MNXM1090983)
Not balanced or not checked.
Compounds:
- a 2'-deoxyguanosine in DNA (MNXM1090305; rheaG:11367)
- glyoxal (MNXM11726; chebi:34779), C2H2O2, charge 0, SMILES O=CC=O
- an N(2)-(1-hydroxy-2-oxoethyl)-2'-deoxyguanosine in DNA (MNXM1090983; rheaG:14857)

The same reaction in each source database:
- Rhea 57276: a 2'-deoxyguanosine in DNA + glyoxal = an N(2)-(1-hydroxy-2-oxoethyl)-2'-deoxyguanosine in DNA
